Organism: Mus musculus

Ligands in cell-cell communication lists:
- Bmp5 (Bone morphogenetic protein 5): listed by CellChatDB v2, LIANA mouse consensus; BMP signalling; secreted signaling; KEGG: mmu04350; PMID 26893264
- Bmp6 (Bone morphogenetic protein 6): listed by CellChatDB v2, LIANA mouse consensus; BMP signalling; secreted signaling; KEGG: mmu04350; PMID 26893264
- Bmp7 (Bone morphogenetic protein 7): listed by CellChatDB v2, LIANA mouse consensus; BMP signalling; secreted signaling; KEGG: mmu04350; PMID 26893264
- Bmp8a (Bone morphogenetic protein 8A): listed by CellChatDB v2, LIANA mouse consensus; BMP signalling; secreted signaling; KEGG: mmu04350; PMID 26893264
- Bmp8b (Bone morphogenetic protein 8B): listed by CellChatDB v2; BMP signalling; secreted signaling; KEGG: mmu04350; PMID 26893264
- Inhba+Inhbb: listed by LIANA mouse consensus

Receptor: Acvr1+Acvr2a